An enzyme

Reaction:
- D-firefly luciferin + O2 + ATP = firefly oxyluciferin + CO2 + AMP + diphosphate + hnu

Reactions in KEGG:
- Photinus luciferin + Oxygen + ATP <=> Oxidized Photinus luciferin + hn + AMP + Diphosphate + CO2 (R04036)

Substrates:
- D-firefly luciferin; O2; ATP

Products:
- firefly oxyluciferin; CO2; AMP; diphosphate; hnu

The enzyme described above: firefly luciferase
EC 1.13.12.7
Class: Oxidoreductases > Acting on single donors with incorporation of molecular oxygen (oxygenases) > With incorporation of one atom of oxygen (internal monooxygenases or internal mixed-function oxidases)
Systematic name: D-firefly luciferin:oxygen 4-oxidoreductase (decarboxylating, ATP-hydrolysing)
Also called: Photinus-luciferin 4-monooxygenase (ATP-hydrolysing); luciferase (firefly luciferin); Photinus luciferin 4-monooxygenase (adenosine triphosphate-hydrolyzing); firefly luciferin luciferase; Photinus pyralis luciferase; Photinus-luciferin:oxygen 4-oxidoreductase (decarboxylating, ATP-hydrolysing)

Comment:
- The enzyme, which is found in fireflies (Lampyridae), is responsible for their biolouminescence. The reaction begins with the formation of an acid anhydride between the carboxylic group of D-firefly luciferin and AMP, with the release of diphosphate. An oxygenation follows, with release of the AMP group and formation of a very short-lived peroxide that cyclizes into a dioxetanone structure, which collapses, releasing a CO2 molecule. The spontaneous breakdown of the dioxetanone (rather than the hydrolysis of the adenylate) releases the energy (about 50 kcal/mole) that is necessary to generate the excited state of oxyluciferin. The excited luciferin then emits a photon, returning to its ground state. The enzyme has a secondary acyl-CoA ligase activity when acting on L-firefly luciferin (see EC 6.2.1.52).

Orthologs:
- photinus-luciferin 4-monooxygenase (ATP-hydrolysing) (K05914)

History:
- EC 1.13.12.7 created 1976, modified 1981, modified 1982, modified 2017

References:
- GREEN AA and MCELROY WD. Crystalline firefly luciferase. Biochim Biophys Acta 20:170-6 (1956) PMID:13315363
- White EH et al. The structure and synthesis of firefly luciferin. J Am Chem Soc 83:2402-2403 (1961)
- Hopkins TA et al. The chemiluminescence of firefly luciferin. A model for the bioluminescent reaction and identification of the product excited state. J Am Chem Soc 89:7148-50 (1967) PMID:6064360
- White EH et al. Chemi- and bioluminescence of firefly luciferin. J Am Chem Soc 91:2178-80 (1969) PMID:5784183
- Koo JA et al. Bioluminescence of the firefly: key steps in the formation of the electronically  excited state for model systems. Proc Natl Acad Sci U S A 75:30-3 (1978) PMID:272645
- de Wet JR et al. Cloning of firefly luciferase cDNA and the expression of active luciferase in Escherichia coli. Proc Natl Acad Sci U S A 82:7870-3 (1985) PMID:3906652
- Nakamura M et al. Firefly luciferase exhibits bimodal action depending on the luciferin chirality. Biochem Biophys Res Commun 331:471-5 (2005) PMID:15850783
- Sundlov JA et al. Crystal structure of firefly luciferase in a second catalytic conformation supports a domain alternation mechanism. Biochemistry 51:6493-5 (2012) PMID:22852753
